Relations of Homo sapiens MIR3178 in Comparative Toxicogenomics Database, through Pathway Commons

MIR3178 is affected by 17beta-estradiol [PMID 30328349]; paraquat [PMID 25314302]; progesterone [PMID 30328349]; sodium arsenite [PMID 28972549, 29207610].